Reaction: Fe(II):NADP+ oxidoreductase
KEGG reaction R09541

Equation
2 Fe2+ + NADP+ + H+ <=> 2 Fe3+ + NADPH

Compounds
- NADPH (C00005, C21H30N7O17P3)
- NADP+ (C00006, C21H29N7O17P3)
- H+ (C00080, H)
- Fe2+ (C14818, Fe)
- Fe3+ (C14819, Fe)

Substrate-product pairs
- NADPH / NADP+ (RC00001)
- Fe2+ / Fe3+ (RC02758)

Enzymes
- ferric-chelate reductase (NADPH) (EC 1.16.1.9)

Cross-references
- RHEA: 28798
